Pathway: tricarboxylic acid cycle
Organism: Dictyostelium discoideum (Social amoeba)

Class: Carbohydrate metabolism

Member: Succinate dehydrogenase cytochrome b560 subunit, mitochondrial, gene sdhC, UniProt Q8T2T5
  Cofactors: heme b
  Location: Mitochondrion inner membrane; Multi-pass membrane protein
  Function: Membrane-anchoring subunit of succinate dehydrogenase (SDH) that is involved in complex II of the mitochondrial electron transport chain and is responsible for transferring electrons from succinate to ubiquinone (coenzyme Q).

Sub-pathway: isocitrate from oxaloacetate
Step 1 of 2: Citrate synthase, mitochondrial, gene cs, UniProt Q553V1, EC 2.3.3.16
  oxaloacetate + acetyl-CoA + H2O = citrate + CoA + H(+) [RHEA:16845]
  Location: Mitochondrion matrix
Step 1 of 2: Citrate synthase, peroxisomal, gene cshA, UniProt Q8MQU6, EC 2.3.3.16
  oxaloacetate + acetyl-CoA + H2O = citrate + CoA + H(+) [RHEA:16845]
  Location: Peroxisome
  Function: Peroxisomal protein involved in the cellular biosynthesis of citrate, and required primarily for cell growth and modulation of multicellular development.
Step 1 of 2: Citrate synthase, gene gltA, UniProt Q86AV6, EC 2.3.3.16
  oxaloacetate + acetyl-CoA + H2O = citrate + CoA + H(+) [RHEA:16845]
  Location: Cytoplasm
Step 2 of 2: Probable aconitate hydratase, mitochondrial, gene aco2, UniProt Q54XS2, EC 4.2.1.3
  citrate = D-threo-isocitrate [RHEA:10336]
  citrate => cis-aconitate + H2O [RHEA:10228]
  cis-aconitate + H2O => D-threo-isocitrate [RHEA:22144]
  Cofactors: [4Fe-4S] cluster
  Location: Mitochondrion
  Function: Mitochondrial aconitate hydratase that converts citrate to isocitrate via cis-aconitate in the tricarboxylic (TCA) cycle.
  Evidence for the pathway: by similarity

Sub-pathway: succinate from succinyl-CoA (ligase route)
Step 1 of 1: Succinate--CoA ligase [ADP/GDP-forming] subunit alpha, mitochondrial, gene scsA, UniProt P36967, EC 6.2.1.4, 6.2.1.5
  GTP + succinate + CoA = succinyl-CoA + GDP + phosphate [RHEA:22120] PMID:8448193
  succinate + ATP + CoA = succinyl-CoA + ADP + phosphate [RHEA:17661]
  Location: Mitochondrion
  Function: Succinyl-CoA synthetase functions in the citric acid cycle (TCA), coupling the hydrolysis of succinyl-CoA to the synthesis of either ATP or GTP and thus represents the only step of substrate-level phosphorylation in the TCA. The alpha subunit of the enzyme binds the substrates coenzyme A and phosphate, while succinate binding and specificity for either ATP or GTP is provided by different beta subunits.
  Evidence for the pathway: by sequence model
Step 1 of 1: Succinate--CoA ligase [GDP-forming] subunit beta, mitochondrial, gene scsB, UniProt Q869S7, EC 6.2.1.4
  GTP + succinate + CoA = succinyl-CoA + GDP + phosphate [RHEA:22120]
  Cofactors: Mg(2+)
  Location: Mitochondrion
  Evidence for the pathway: by sequence model
Step 1 of 1: Succinate--CoA ligase [ADP-forming] subunit beta, mitochondrial, gene scsC, UniProt Q55AI5, EC 6.2.1.5
  succinate + ATP + CoA = succinyl-CoA + ADP + phosphate [RHEA:17661]
  Cofactors: Mg(2+)
  Location: Mitochondrion
  Function: ATP-specific succinyl-CoA synthetase functions in the citric acid cycle (TCA), coupling the hydrolysis of succinyl-CoA to the synthesis of ATP and thus represents the only step of substrate-level phosphorylation in the TCA. The beta subunit provides nucleotide specificity of the enzyme and binds the substrate succinate, while the binding sites for coenzyme A and phosphate are found in the alpha subunit.
  Evidence for the pathway: by sequence model

Sub-pathway: fumarate from succinate (eukaryal route)
Step 1 of 1: Succinate dehydrogenase [ubiquinone] flavoprotein subunit, mitochondrial, gene sdhA, UniProt Q9U3X4, EC 1.3.5.1
  a quinone + succinate = fumarate + a quinol [RHEA:40523]
  Cofactors: FAD
  Location: Mitochondrion inner membrane; Peripheral membrane protein; Matrix side
  Function: Flavoprotein (FP) subunit of succinate dehydrogenase (SDH) that is involved in complex II of the mitochondrial electron transport chain and is responsible for transferring electrons from succinate to ubiquinone (coenzyme Q).
  Evidence for the pathway: by similarity
Step 1 of 1: Succinate dehydrogenase [ubiquinone] iron-sulfur subunit, mitochondrial, gene sdhB, UniProt Q55CC2, EC 1.3.5.1
  a quinone + succinate = fumarate + a quinol [RHEA:40523]
  Cofactors: [2Fe-2S] cluster, [3Fe-4S] cluster, [4Fe-4S] cluster
  Location: Mitochondrion inner membrane; Peripheral membrane protein; Matrix side

Sub-pathway: (S)-malate from fumarate
Step 1 of 1: Fumarate hydratase, mitochondrial, gene fumH, UniProt Q54VA2, EC 4.2.1.2
  (S)-malate = fumarate + H2O [RHEA:12460]
  Location: [Isoform Mitochondrial]: Mitochondrion. [Isoform Cytoplasmic]: Cytoplasm
  Function: Catalyzes the reversible stereospecific interconversion of fumarate to L-malate.
  Function: [Isoform Mitochondrial]: Catalyzes the hydration of fumarate to L-malate in the tricarboxylic acid (TCA) cycle to facilitate a transition step in the production of energy in the form of NADH.
  Evidence for the pathway: by similarity
